MNXR194238: reaction in the MetaNetX namespace

Reaction: atrochrysone carboxylate (MNXM1114843) + H(+) (MNXM1) = atrochrysone (MNXM1115092) + CO2 (MNXM13)
Mass and charge balanced.
Compounds:
- atrochrysone carboxylate (MNXM1114843; chebi:149713), C16H13O7, charge -1, SMILES CC1(O)CC2=C(C(=O)C1C(=O)[O-])C(O)=C1C(O)=CC(O)=CC1=C2
- H(+) (MNXM1; mnx:PROTON), H, charge 1, SMILES [H+]
- atrochrysone (MNXM1115092; chebi:150016), C15H14O5, charge 0, SMILES CC1(O)CC(=O)C2=C(C=C3C=C(O)C=C(O)C3=C2O)C1
- CO2 (MNXM13; chebi:16526), CO2, charge 0, SMILES O=C=O
EC numbers: 4.1.1

The same reaction in each source database:
- MetaCyc RXN-21591: atrochrysone carboxylate + H+ => atrochrysone + CO2
- Rhea 64264: (3R)-atrochrysone 2-carboxylate + H(+) = (3R)-atrochrysone + CO2
